D-Glutamine and D-glutamate metabolism
Source: KEGG, through Pathway Commons. Organism: Homo sapiens.
Linked maps: Alanine, aspartate and glutamate metabolism; Amino sugar and nucleotide sugar metabolism; Citrate cycle (TCA cycle); Cyanoamino acid metabolism; Glutamate metabolism
Pathway Commons derived these pairs by rule from the database's reactions. Any PMIDs belong to those reactions, and may not test the pair.

Network:
GLS catalyses a step that precedes the step catalysed by GLUD2 [PMID 429360, 3214421, 10620514, 11015561, 11903050, 12054821].
GLUD2 catalyses a step that precedes the step catalysed by GLS.
Each of L-glutamic acid, ammonia, 2-oxoglutaric acid is consumed under control of GLUD2.
L-glutamine is consumed under control of GLS.
L-glutamic acid is used to produce 2-oxoglutaric acid, ammonia.
Each of ammonia, 2-oxoglutaric acid is used to produce L-glutamic acid.
L-glutamine is used to produce L-glutamic acid, ammonia.
GLS controls production of L-glutamic acid; ammonia [PMID 10719215].
GLUD2 controls production of 2-oxoglutaric acid, L-glutamic acid, ammonia.
ammonia reacts with 2-oxoglutaric acid.

Genes (2): GLS, GLUD2
Small molecules (4): 2-oxoglutaric acid; L-glutamic acid; L-glutamine; ammonia